# E2F3 (E2F transcription factor 3)

Organism: Homo sapiens
Source: HTRIdb
Content: experimentally verified transcription factor binding to human genes, grouped by technique and paper

Chromatin Immunoprecipitation, PMID 12438307 (1):
MYCN

Chromatin Immunoprecipitation, PMID 14576826 (1):
E2F1

Chromatin Immunoprecipitation, PMID 15210709 (1):
TP73

Chromatin Immunoprecipitation, PMID 15735762 (1):
MT1G

Chromatin Immunoprecipitation, PMID 17106239 (1):
BRCA1

Chromatin Immunoprecipitation, PMID 19340300 (1):
CDKN2A

Electrophoretic Mobility Shift Assay, PMID 16512785 (1):
MAP3K5
